Pathway: isopentenyl diphosphate biosynthesis via DXP pathway
Organism: Treponema denticola (strain ATCC 35405 / DSM 14222 / CIP 103919 / JCM 8153 / KCTC 15104)

Class: Isoprenoid biosynthesis

Sub-pathway: isopentenyl diphosphate from 1-deoxy-D-xylulose 5-phosphate
Step 1 of 6: 1-deoxy-D-xylulose 5-phosphate reductoisomerase, gene dxr (TDE_2342), UniProt Q73K78, EC 1.1.1.267
  1-deoxy-D-xylulose 5-phosphate + NADPH + H(+) => 2-C-methyl-D-erythritol 4-phosphate + NADP(+) [RHEA:13717]
  Cofactors: Mg(2+), Mn(2+)
  Evidence for the pathway: by sequence model
Step 3 of 6: 4-diphosphocytidyl-2-C-methyl-D-erythritol kinase, gene ispE (TDE_1338), UniProt Q73N18, EC 2.7.1.148
  4-CDP-2-C-methyl-D-erythritol + ATP = 4-CDP-2-C-methyl-D-erythritol 2-phosphate + ADP + H(+) [RHEA:18437]
  Evidence for the pathway: by sequence model
Step 4 of 6: 2-C-methyl-D-erythritol 2,4-cyclodiphosphate synthase, gene ispF (TDE_2292), UniProt Q73KC6, EC 4.6.1.12
  4-CDP-2-C-methyl-D-erythritol 2-phosphate = 2-C-methyl-D-erythritol 2,4-cyclic diphosphate + CMP [RHEA:23864]
  Cofactors: a divalent metal cation
  Function: Involved in the biosynthesis of isopentenyl diphosphate (IPP) and dimethylallyl diphosphate (DMAPP), two major building blocks of isoprenoid compounds. Catalyzes the conversion of 4-diphosphocytidyl-2-C-methyl-D-erythritol 2-phosphate (CDP-ME2P) to 2-C-methyl-D-erythritol 2,4-cyclodiphosphate (ME-CPP) with a corresponding release of cytidine 5-monophosphate (CMP).
  Evidence for the pathway: by sequence model
Step 5 of 6: 4-hydroxy-3-methylbut-2-en-1-yl diphosphate synthase (flavodoxin), gene ispG (TDE_1265), UniProt Q73N90, EC 1.17.7.3
  (2E)-4-hydroxy-3-methylbut-2-enyl diphosphate + oxidized [flavodoxin] + H2O + 2 H(+) = 2-C-methyl-D-erythritol 2,4-cyclic diphosphate + reduced [flavodoxin] [RHEA:43604]
  Cofactors: [4Fe-4S] cluster
  Evidence for the pathway: by sequence model
Step 6 of 6: 4-hydroxy-3-methylbut-2-enyl diphosphate reductase, gene ispH (TDE_1096), UniProt Q73NQ6, EC 1.17.7.4
  isopentenyl diphosphate + 2 oxidized [2Fe-2S]-[ferredoxin] + H2O = (2E)-4-hydroxy-3-methylbut-2-enyl diphosphate + 2 reduced [2Fe-2S]-[ferredoxin] + 2 H(+) [RHEA:24488]
  dimethylallyl diphosphate + 2 oxidized [2Fe-2S]-[ferredoxin] + H2O = (2E)-4-hydroxy-3-methylbut-2-enyl diphosphate + 2 reduced [2Fe-2S]-[ferredoxin] + 2 H(+) [RHEA:24825]
  Cofactors: [4Fe-4S] cluster
  Evidence for the pathway: by sequence model
